Organism: Homo sapiens
Source: PanglaoDB, cell type

Members (8):
DDC, ESM1, FEV, SLC18A2, SLC22A3, SLC6A4, TPH1, TPH2

Category: Serotonergic neurons